Cers5 (MGI:MGI:1919199)
GO-CAM causal activity model. Organism: Mus musculus.

Annotated activities:
- Cers5 acts causally upstream of or within sphingolipid biosynthetic process [direct assay: PMID 15823095]
Other statements:
- Cers5 (located in endoplasmic reticulum) [direct assay: PMID 12912983]